Organism: Xanthomonas euvesicatoria pv. vesicatoria (strain 85-10) (Xanthomonas campestris pv. vesicatoria)

Sub-pathway: S-adenosylmethioninamine from S-adenosyl-L-methionine
Step 1 of 1: S-adenosylmethionine decarboxylase proenzyme, gene speD (XCV0520), UniProt Q3BYB2, EC 4.1.1.50
  S-adenosyl-L-methionine + H(+) = S-adenosyl 3-(methylsulfanyl)propylamine + CO2 [RHEA:15981]
  Cofactors: pyruvate
  Evidence for the pathway: by sequence model

Pathway: S-adenosylmethioninamine biosynthesis (amine and polyamine biosynthesis) in Xanthomonas euvesicatoria pv. vesicatoria (strain 85-10) (Xanthomonas campestris pv. vesicatoria).
